Enzyme: 3,5-dihydroxybiphenyl synthase
EC 2.3.1.177
Class: Transferases > Acyltransferases > Transferring groups other than aminoacyl groups
Systematic name: malonyl-CoA:benzoyl-CoA malonyltransferase
Also called: BIS1; biphenyl synthase (ambiguous)

## Reaction
* 3 malonyl-CoA + benzoyl-CoA = 4 CoA + 3,5-dihydroxybiphenyl + 4 CO2

## Reactions in KEGG
* 3 Malonyl-CoA + Benzoyl-CoA <=> 4 CoA + 3,5-Dihydroxybiphenyl + 4 CO2 (R09621)

## Substrates
* malonyl-CoA; benzoyl-CoA

## Products
* CoA; 3,5-dihydroxybiphenyl; CO2

## Comment
* A polyketide synthase that is involved in the production of the phytoalexin aucuparin. 2-Hydroxybenzoyl-CoA can also act as substrate but it leads to the derailment product 4-hydroxycoumarin (cf. EC 2.3.1.208, 4-hydroxycoumarin synthase) [2]. This enzyme uses the same starter substrate as EC 2.3.1.151, benzophenone synthase.

## Orthologs
* 3,5-dihydroxybiphenyl/4-hydroxycoumarin synthase (BIS, K21384)

## History
* EC 2.3.1.177 created 2006, modified 2012

## References
* Liu B et al. Biphenyl synthase from yeast-extract-treated cell cultures of Sorbus aucuparia. Planta 218:492-6 (2004) PMID:14595561
* Liu B et al. Biphenyl synthase, a novel type III polyketide synthase. Planta 225:1495-503 (2007) PMID:17109150
